SynGO synapse annotation of Cdh9
Organism: Mus musculus
Type: Gene Ontology causal activity model
Rationale: The work shows CDH-9 immunofluorescence in the proximity of synaptic processes. Transfected expression of a tagged version of the CDH-9 indicates a discrete localization of the recombinantly expressed product outside but close to synaptic cluster. Overall evidence suggest targeted expression. Figure 8 highlights shRNA knock down of the CDH-9 proteins exerts a disruption of synaptic structure supporting synaptic function of the protein as assessed by quantitative morphometric EM. 3/7/2017 Pim - Fig.5C shows the homophilic adhesive property of Cadh9 - This paper can be used to provide CC annotation for Cadh9 based on expression in DG and CA3 Neurons, the co-loc. with PSD-95 and VGlut1, and knowledge of homophilic interactions. Would you feel confident making annotations to "integral component of postsynaptic membrane (GO:0099055)" and "integral component of presynaptic membrane (GO:0099056)" terms? I can assist if you want.. Experimental description: Mouse in utero poratin are explicitly mentioned in the methods but the culture method cited in the supplementary indicates rats and methods and figures do not clarify this. 3/2/2017 Pim - Overexpressed protein is of mouse species. Literal "cDNA encoding the predicted full-length cadherin-9 gene described in GenBank NM_009869.1 was amplified from a P7 mouse hippocampal cDNA library."

Annotated activities:
1. activity of Cdh9 [cell-based assay, confocal microscopy, over expression analysis: PMID 21867881]
   occurs in: presynaptic membrane (part of hippocampal mossy fiber to CA3 synapse) [PMID 21867881]

Gene products: Cdh9